Type: synthetic organic

Targets:
- COX-1 [PTGS1] (inhibitor, inhibition; pIC50 9.5; human; PMID 26774927)
- COX-2 [PTGS2] (inhibitor, inhibition; pIC50 7.9; human; PMID 26774927)
- Fatty acid amide hydrolase [FAAH] (inhibitor, inhibition; pIC50 8.0; human; PMID 26774927)

Ligand: (S)-ARN2508